Organism: Homo sapiens
Source: CORUM
Cell line: HepG2 cells
Purification: coimmunoprecipitation
Reference: PMID 17627937

Subunits (2):
- FGFR4 (fibroblast growth factor receptor 4): Fibroblast growth factor receptor 4
- KLB (klotho beta): Beta-klotho

Complex: FGFR4-KLB complex
KLB and FGFR4 form a constitutive heparin- and ligand-independent complex.
Functions: fibroblast growth factor receptor signaling pathway
